# Ctnnb1 (catenin beta 1)

Organism: Mus musculus
Source: PhosphoSitePlus regulatory sites

Modified sites with a known effect (20):
- S29 phosphorylation: VSHWQQQsYLDSGIH | function: protein degradation; ubiquitination | PMID 9233789
- S33 phosphorylation: QQQSYLDsGIHSGAT | function: activity, induced; protein degradation; ubiquitination; intracellular localization | process: cell differentiation, inhibited; carcinogenesis, inhibited; cell growth, inhibited; cell growth, induced; apoptosis, inhibited; cell motility, inhibited; transcription, altered | PMID 12370820; 33288902; 34642308; 35013220; 35637461; 9233789
- S37 phosphorylation: YLDSGIHsGATTTAP | function: protein degradation; ubiquitination; intracellular localization | process: carcinogenesis, inhibited; cell growth, induced; signaling pathway regulation | PMID 15308623; 24618832; 33288902; 34642308; 9233789
- T41 phosphorylation: GIHSGATtTAPSLSG | function: protein degradation; ubiquitination; intracellular localization | process: cell differentiation, inhibited; carcinogenesis, inhibited; cell growth, inhibited; cell growth, induced; cell motility, inhibited; signaling pathway regulation | PMID 24618832; 33288902; 34642308; 35013220; 9233789
- S45 phosphorylation: GATTTAPsLSGKGNP | function: protein degradation; ubiquitination; intracellular localization | process: transcription, altered | PMID 36989576; 9233789
- S47 phosphorylation: TTTAPSLsGKGNPEE | function: intracellular localization | process: cell cycle regulation; cytoskeletal reorganization; signaling pathway regulation | protein binding: PCM-1 (induced); CEP290 (induced); CEP170 (induced); AZI2 (induced) | note: induces localization of centriolar satellites, induces primary ciliogenesis through the primary ciliogenesis signaling pathway | PMID 32023461
- K49 acetylation: TAPSLSGkGNPEEED | process: transcription, inhibited | PMID 11973335
- S60 phosphorylation: EEEDVDTsQVLYEWE | function: molecular association, regulation | process: cell cycle regulation | protein binding: ECT2 (induced) | PMID 34585824
- Y86 phosphorylation: VADIDGQyAMTRAQR | function: intracellular localization | process: transcription, induced | note: translocation to nucleus | PMID 27572314
- T120 phosphorylation: QFDAAHPtNVQRLAE | function: intracellular localization | process: transcription, inhibited; signaling pathway regulation | note: GSK3B/B-Catenin/TCF-21 pathway | PMID 31662443
- Y142 phosphorylation: AVVNLINyQDDAELA | function: molecular association, regulation | process: cell adhesion, altered | protein binding: CTNNA1 (disrupted) | PMID 12640114
- S191 phosphorylation: SRHAIMRsPQMVSAI | function: intracellular localization | PMID 18423204
- K233 sumoylation: EGLLAIFkSGGIPAL | function: intracellular localization | note: epithelial barrier dysfunction in asthma | PMID 36306558
- Y333 phosphorylation: NIMRTYTyEKLLWTT | function: intracellular localization | process: cell growth, induced | PMID 33288902
- Y489 phosphorylation: QNAVRLHyGLPVVVK | function: intracellular localization | process: cell growth, induced | PMID 32721381
- S552 phosphorylation: QDTQRRTsMGGTQQQ | function: molecular association, regulation; intracellular localization | process: cell differentiation, inhibited; carcinogenesis, induced; cell growth, induced; transcription, induced; cytoskeletal reorganization; signaling pathway regulation; transcription, altered | protein binding: CDH15 (induced) | note: regulates the Wnt signaling pathway | PMID 17237784; 20230753; 32102932; 33011305; 33288902; 34580275; 34642308
- S605 phosphorylation: LFVQLLYsPIENIQR | domain Arm | function: intracellular localization | PMID 18423204
- Y654 phosphorylation: RNEGVATyAAAVLFR | function: activity, induced; molecular association, regulation; intracellular localization | process: carcinogenesis, induced; cell motility, altered; transcription, induced; cell adhesion, altered; cytoskeletal reorganization; transcription, altered | protein binding: TCF4 (induced); TBP (induced); CDH2 (disrupted); CDH1 (disrupted); SMAD2 (induced) | PMID 10593980; 11279024; 19104148; 19336574; 19404440; 22203675; 28821617; 32231574; 33929542; 37029299
- Y670 phosphorylation: SEDKPQDyKKRLSVE | function: activity, induced | process: carcinogenesis, induced; transcription, induced | PMID 37029299
- S675 phosphorylation: QDYKKRLsVELTSSL | function: protein stabilization; intracellular localization | process: carcinogenesis, induced; transcription, induced; signaling pathway regulation | note: induces EMT | PMID 22966074; 26884171; 30897078; 32102932; 33815677; 33824474; 36068223

Protein type: Actin-binding; Cell adhesion; Motility/polarity/chemotaxis; Nuclear receptor co-regulator; Oncoprotein; Transcription factor
UniProt: Q02248
